vorozole
Mus musculus, Comparative Toxicogenomics Database, MeSH C060523

Vorozole results in increased activity of protein:
- Cyp1a1 (PMID 16714371)
